MNXR143637: UDP-alpha-D-glucose:2',4,4',6'-tetrahydroxychalcone 4'-O-beta-D-glucosyltransferase

Reaction: UDP (MNXM1102128) + H(+) (MNXM1) + 2',4,4',6'-tetrahydroxychalcone 4'-O-beta-D-glucoside (MNXM5947) = UDP-alpha-D-glucose (MNXM1364019) + 2',4,4',6'-tetrahydroxychalcone (MNXM727324)
Mass and charge balanced.
Compounds:
- UDP (MNXM1102128; chebi:58223), C9H11N2O12P2, charge -3, SMILES O=C1C=CN([C@@H]2O[C@H](COP(=O)([O-])OP(=O)([O-])[O-])[C@@H](O)[C@H]2O)C(=O)N1
- H(+) (MNXM1; mnx:PROTON), H, charge 1, SMILES [H+]
- 2',4,4',6'-tetrahydroxychalcone 4'-O-beta-D-glucoside (MNXM5947; chebi:66906), C21H22O10, charge 0, SMILES O=C(/C=C/C1=CC=C(O)C=C1)C1=C(O)C=C(O[C@@H]2O[C@H](CO)[C@@H](O)[C@H](O)[C@H]2O)C=C1O
- UDP-alpha-D-glucose (MNXM1364019; chebi:58885), C15H22N2O17P2, charge -2, SMILES O=C1C=CN([C@@H]2O[C@H](COP(=O)([O-])OP(=O)([O-])O[C@H]3O[C@H](CO)[C@@H](O)[C@H](O)[C@H]3O)[C@@H](O)[C@H]2O)C(=O)N1
- 2',4,4',6'-tetrahydroxychalcone (MNXM727324; chebi:15413), C15H12O5, charge 0, SMILES O=C(/C=C/C1=CC=C(O)C=C1)C1=C(O)C=C(O)C=C1O
EC numbers: 2.4.1.-; 2.4.1.286 (chalcone 4'-O-glucosyltransferase)

The same reaction in each source database:
- KEGG R08006 (UDP-alpha-D-glucose:2',4,4',6'-tetrahydroxychalcone 4'-O-beta-D-glucosyltransferase): Naringenin chalcone + UDP-glucose <=> 2',4,4',6'-Tetrahydroxychalcone 4'-O-glucoside + UDP
- MetaCyc RXN-8453: UDP-alpha-D-glucose + naringenin chalcone => UDP + 2',4,4',6'-tetrahydroxychalcone 4'-O-beta-D-glucoside + H+
- Rhea 34291: 2',4,4',6'-tetrahydroxychalcone + UDP-alpha-D-glucose = 2',4,4',6'-tetrahydroxychalcone 4'-O-beta-D-glucoside + UDP + H(+)
- ModelSEED rxn24932 (RXN-8453.c): Isosalipurpol + UDP-GLUCOSE = UDP + naringenin chalcone 4'-O-glucoside
- ModelSEED rxn37355 (RXN-8453.c.metaexp.CPD-12575): UDP-glucose + Isosalipurpol = UDP + naringenin chalcone 4'-O-glucoside
- ModelSEED rxn39882 (UDP-alpha-D-glucose:2',4,4',6'-tetrahydroxychalcone 4'-O-beta-D-glucosyltransferase): UDP-glucose + Isosalipurpol = UDP + THC 4'-glucoside
